Regulon: ada regulon
Species: Escherichia coli str. K-12 substr. MG1655
Database: Abasy Atlas
Regulator gene: b2213, DNA-binding transcriptional dual regulator/DNA repair protein Ada

Activated targets (2):
- aidB (b4187), AidB: strong evidence
- alkA (b2068), 3-methyl-adenine DNA glycosylase II, inducible: strong evidence

Targets with both effects (2):
- ada (b2213), Ada DNA-binding transcriptional dual regulator: strong evidence
- alkB (b2212), AlkB repair system for alkylated DNA and RNA: strong evidence
